Icaceine
KEGG compound C08689

## Properties
- Formula: C22H33NO4
- Exact mass: 375.2410
- Mol weight: 375.50

## Classification
- Phytochemical compounds > Alkaloids > Alkaloids derived by amination reactions > Terpenoid alkaloids

## Cross-references
- CAS: 74991-71-2
- PubChem: 10882
- KNApSAcK: C00001645
- NIKKAJI: J438.834H
